Kaempferol (cpd19040) in ModelSEED biochemistry

formula C15H8O6, charge -2, mass 286.0; SMILES O=c1c(O)c(-c2ccc(O)cc2)oc2cc([O-])cc([O-])c12; InChIKey IYRMWMYZSQPJKC-UHFFFAOYSA-L

Synonyms: 3,4',5,7-Tetrahydroxyflavone; 3,5,7-Trihydroxy-2-(4-hydroxyphenyl)-4H-1-benzopyran-4-one; 5,7,4'-Trihydroxyflavonol; 5,7-dihydroxy-2-(4-hydroxyphenyl)-4-oxo-4H-chromen-3-olate; C.I. 75640; Indigo yellow; Kaempherol; Kempferol

KEGG C05903; MetaCyc CPD1F-90; ChEBI 58573

Formed in:
- O2 + 2-Oxoglutarate + Aromadendrin => H2O + CO2 + Succinate + H+ + Kaempferol (rxn28380, EC 1.14.11.23)
- O2 + 2-Oxoglutarate + Aromadendrin => CO2 + Succinate + Kaempferol (rxn31013)
- O2 + Kaempferide + Reduced flavin <=> H2O + Formaldehyde + H+ + Flavin + Kaempferol (rxn42434)
- O2 + Galangin + Reduced flavin <=> H2O + H+ + Flavin + Kaempferol (rxn44180)
Consumed in:
- UDP-L-rhamnose + Kaempferol <=> UDP + H+ + Afzelin (rxn16643, EC 2.4.1.-)
- Kaempferol + UDP-GLUCOSE <=> UDP + H+ + kaempferol 7-O-glucoside (rxn24727, EC 2.4.1.237)
- Kaempferol + UDP-GLUCOSE => UDP + H+ + Kaempferol 3-O-glucoside (rxn26524, EC 2.4.1.91)
- dTDP-rhamnose + Kaempferol => H+ + dTDP + kaempferol-3-O-rhamnopyranoside (rxn26526, EC 2.4.1.-)
- UDP-glucose + Kaempferol <=> UDP + H+ + kaempferol 7-O-glucoside (rxn30949, EC 2.4.1.237)
- UDP-L-rhamnose + Kaempferol => UDP + H+ + kaempferol-3-O-rhamnopyranoside (rxn31010)
- UDP-glucose + Kaempferol => UDP + H+ + Kaempferol 3-O-glucoside (rxn38541, EC 2.4.1.91)
- S-Adenosyl-L-methionine + Kaempferol <=> S-Adenosyl-homocysteine + 3-Methoxyapigenin (rxn39477)
- NADPH + O2 + 2 H+ + Kaempferol => H2O + NADP + Quercetin (rxn39731)
- S-Adenosyl-L-methionine + Kaempferol <=> S-Adenosyl-homocysteine + H+ + Kaempferide (rxn39774, EC 2.1.1.155)
- UDP-galactose + Kaempferol => UDP + H+ + Trifolin (rxn39775)
- UDP-xylose + Kaempferol => UDP + H+ + Kaempferol 3-O-beta-D-xyloside (rxn40359, EC 2.4.2.56)
- O2 + Kaempferol + Reduced flavin <=> H2O + Quercetin + Flavin (rxn44904)
- Kaempferol + UDP-D-galactopyranose => UDP + H+ + Trifolin (rxn45314, EC 2.4.1.234)
- 2 O2 + Kaempferol + 2 reduced [NADPH--hemoprotein reductase] <=> 2 H2O + 2 H+ + Myricetin + 2 oxidized [NADPH--hemoprotein reductase] (rxn54992)
- O2 + Kaempferol + reduced [NADPH--hemoprotein reductase] <=> H2O + H+ + Quercetin + oxidized [NADPH--hemoprotein reductase] (rxn54993)
- beta-D-Glucose + Kaempferol => H2O + Kaempferol 3-O-glucoside (rxn56759)
- D-Glucose + Kaempferol => H2O + Kaempferol 3-O-glucoside (rxn60243)